*Inositol Phosphate metabolism in an unnamed organism
Subsystem of  (BioModels MODEL2408040003), a genome-scale metabolic model of an unnamed organism. It holds 12 reactions and 19 genes.

1. myo-Inositol-1-phosphate synthase, EC 5.5.1.4
   beta D glucose 6 phosphate → 1D myo Inositol 1 phosphate  (cytosol)
   Genes: LdBPK_141450

2. myo-inositol 1-phosphatase, EC 3.1.3.25
   H2O + 1D myo Inositol 1 phosphate → Phosphate + myo_Inositol  (cytosol)
   Genes: LdBPK_150940 or LdBPK_171510

3. inositol-1,3,4,5-trisphosphate 5-phosphatase, EC 3.1.3.56
   H2O + 1D myo Inositol 1 3 4 5 tetrakisphosphate → Phosphate + 1D myo Inositol 1 3 4 trisphosphate  (cytosol)
   Genes: LdBPK_111010

4. D-myo-Inositol 1,3,4-trisphosphate 1-phosphohydrolase, EC 3.1.3.57
   H2O + 1D myo Inositol 1 3 4 trisphosphate → Phosphate + D myo Inositol 3 4 bisphosphate  (cytosol)
   Genes: LdBPK_313030

5. myo-inositol 3-phosphatase, EC 3.1.3.25
   H2O + 1D myo Inositol 3 phosphate → Phosphate + myo_Inositol  (cytosol)
   Genes: LdBPK_150940 or LdBPK_171510

6. 1-phosphatidylinositol 3-kinase, EC 2.7.1.137
   ATP + 0.01 phosphatidyl 1D myo inositol → ADP + H + 0.01 1 Phosphatidyl 1D myo inositol 3 phosphate  (cytosol)
   Genes: LdBPK_201140 or LdBPK_242090 or LdBPK_344160 or LdBPK_301840 or LdBPK_020100 or LdBPK_343750

7. phosphatidylinositol 4-kinase, EC 2.7.1.67
   ATP + 0.01 phosphatidyl 1D myo inositol → ADP + H + 0.01 1 Phosphatidyl 1D myo inositol 4 phosphate  (cytosol)
   Genes: LdBPK_343370

8. phosphatidylinositol 4-phosphate 5-kinase, EC 2.7.1.68
   ATP + 0.01 1 Phosphatidyl 1D myo inositol 4 phosphate → ADP + H + 0.01 phosphatidylinositol 4 5 bisphosphate  (cytosol)
   Genes: LdBPK_044320 or LdBPK_360400 or LdBPK_350560 or LdBPK_312790 or LdBPK_262520

9. 1-phosphatidylinositol-4,5-bisphosphate phosphodiesterase, EC 3.1.4.11
   H2O + 0.01 phosphatidylinositol 4 5 bisphosphate → H + 0.01 1 2 Diacylglycerol + 1D myo Inositol 1 4 5 trisphosphate  (cytosol)
   Genes: LdBPK_302970 or LdBPK_350040

10. inositol-1,4,5-trisphosphate 5-phosphatase, EC 3.1.3.56
   H2O + 1D myo Inositol 1 4 5 trisphosphate → Phosphate + D myo Inositol 1 4 bisphosphate  (cytosol)
   Genes: LdBPK_111010

11. D-myo-Inositol-1,4-bisphosphate 1-phosphohydrolase, EC 3.1.3.57
   H2O + 2 H + D myo Inositol 1 4 bisphosphate → Phosphate + myo Inositol 4 phosphate  (cytosol)
   Genes: LdBPK_313030

12. myo-inositol 4-phosphatase, EC 3.1.3.25
   H2O + myo Inositol 4 phosphate → Phosphate + myo_Inositol  (cytosol)
   Genes: LdBPK_150940 or LdBPK_171510

Genes: LdBPK_141450, LdBPK_313030, LdBPK_111010, LdBPK_150940, LdBPK_171510, LdBPK_302970, LdBPK_350040, LdBPK_044320, LdBPK_360400, LdBPK_350560, LdBPK_312790, LdBPK_262520, LdBPK_201140, LdBPK_242090, LdBPK_344160, LdBPK_301840, LdBPK_020100, LdBPK_343750, LdBPK_343370